Putrescine biosynthesis via agmatine pathway in Salmonella paratyphi B (strain ATCC BAA-1250 / SPB7)

Class: Amine and polyamine biosynthesis

Sub-pathway: putrescine from agmatine
Step 1 of 1: Agmatinase, gene speB (SPAB_03838), UniProt A9N3R6, EC 3.5.3.11
  agmatine + H2O = urea + putrescine [RHEA:13929]
  Cofactors: Mn(2+)
  Function: Catalyzes the formation of putrescine from agmatine.
  Evidence for the pathway: by sequence model
